A human disease entry

[Genes]
WDR1 (WD repeat domain 1)

Name of this disease: Periodic fever, immunodeficiency, and thrombocytopenia syndrome
KEGG disease H02589
Category: Immune system disease

Periodic fever, immunodeficiency, and thrombocytopenia syndrome (PFITS) is an autosomal recessive immunologic disorder caused by mutations in actin-regulatory gene WDR1. WDR1 is a WD40 repeat protein that interacts with cofilin to promote F-actin severing and depolymerization.

[Classification]
Human diseases in ICD-11 classification > 04 Diseases of the immune system > Autoinflammatory disorders > 4A60  Monogenic autoinflammatory syndromes

[Cross-references]
ICD-11: 4A60
MeSH: C562721
OMIM: 150550

[References]
Standing AS et al. Autoinflammatory periodic fever, immunodeficiency, and thrombocytopenia (PFIT) caused by mutation in actin-regulatory gene WDR1. J Exp Med 214:59-71 (2017) doi:10.1084/jem.20161228
Masumoto J et al. Molecular biology of autoinflammatory diseases. Inflamm Regen 41:33 (2021) doi:10.1186/s41232-021-00181-8
Rood JE and Behrens EM. Inherited Autoinflammatory Syndromes. Annu Rev Pathol 17:227-249 (2022) doi:10.1146/annurev-pathmechdis-030121-041528
